Relations of Homo sapiens CDC42P2 in Comparative Toxicogenomics Database, through Pathway Commons

CDC42P2 is affected by temozolomide [PMID 31758290].